Reaction catalysed:
- ATP + H2O + a kinesin associated with a microtubule at position (n) = ADP + phosphate a kinesin associated with a microtubule at position (n+1, toward the plus end)

Swiss-Prot proteins (10 in 4 organisms):
- Homo sapiens (Human): KIF1A (Q12756), KIF1B (O60333), KIF5A (Q12840)
- Mus musculus (Mouse): Kif1a (P33173), Kif1b (Q60575), Kif5a (P33175)
- Pongo abelii (Sumatran orangutan) (Pongo pygmaeus abelii): KIF5A (Q5R9K7)
- Rattus norvegicus (Rat): Kif1a (F1M4A4), Kif1b (O88658), Kif5a (Q6QLM7)

This is EC 5.6.1.3, plus-end-directed kinesin ATPase.
Other names: kinesin
Class: Isomerases (EC 5.-.-.-) > Isomerases altering macromolecular conformation (EC 5.6.-.-) > Enzymes altering polypeptide conformation or assembly (EC 5.6.1.-)
Comments:
- Kinesins are a family of motor proteins that move unidirectionally along microtubules as they hydrolyze ATP.
- The enzymes described here move toward the plus end of the microtubule, in contrast to EC 5.6.1.2 and EC 5.6.1.4.
- They are involved in organelle movement in mitosis and meiosis, and also power vesicular trafficking toward the synapse in neurons.
- The motor domain, which contains the ATP- and microtubule-binding activities, is located at the N-terminus while the C-terminus links to the cargo being transported.
- Formerly EC 3.6.4.4.
